Organism: Homo sapiens
Category: Drug Action

Compounds and other labels in the diagram
Thymol

Pathway: Thymol Drug Metabolism Action Pathway (SMP0143841, PW145509)